MNXR154433: Agmatine transport via ABC system periplasm

Reaction: H(+) (MNXM1) [side 1] + agmatine (MNXM328) [side 1] + ADP (MNXM40333) [side 1] + phosphate (MNXM9) [side 1] = agmatine (MNXM328) [side 2] + ATP (MNXM3) [side 1] + H2O (WATER) [side 1]
Mass and charge balanced. Transport between compartments.

The same reaction in each source database:
- BiGG AGMabcpp (Agmatine transport via ABC system periplasm): ADP C10H12N5O10P2 [cytosol] + Agmatine [cytosol] + H+ [cytosol] + Phosphate [cytosol] = ATP C10H12N5O13P3 [cytosol] + H2O H2O [cytosol] + Agmatine [periplasm]
